Organism: Homo sapiens
Source: CollecTRI2
Regulator class: transcription cofactor
Content: signed links from curated resources and from text mining of abstracts (ExTRI2); counts in brackets are statements of an increase or a decrease

Activated targets (2):
- ACAN (aggrecan): ExTRI2; PMID 35964537
- CTNNB1 (catenin beta 1): ExTRI2 (2 up, 0 down); PMID 17344318

Targets with no sign in the literature, given a positive sign by the database's default rules (2):
- CYP1A1 (cytochrome P450 family 1 subfamily A member 1): ExTRI2; PMID 16513642
- TAS2R64P (taste 2 receptor member 64, pseudogene): ExTRI2; PMID 15988012

Regulator: SLC30A9 (solute carrier family 30 member 9)
